Aldicarb (part 1 of 2)
Caenorhabditis elegans, Comparative Toxicogenomics Database, MeSH D000448

Aldicarb results in increased expression of mRNA:
- abhd-11.2, acdh-5, acp-4, acs-3, acs-4, aexr-1, akap-1, alkb-1, arcp-1, atg-5, atp-4, B0454.5, bar-1, bath-23, bcmo-2, bgal-1, C01B10.7, C02G6.1, C08A9.3, C08F1.10, C08F1.8, C08G5.1, C09G9.5, C10B5.1, C13G3.1, C15C7.4, C16D9.4, C16D9.8, C18G1.9, C27H5.2, C27H5.6, C29H12.6, C33F10.8, C35E7.2, C36C9.4, C39D10.1, C43F9.4, C44B12.6, C47A4.5, C49C8.2, C50D2.2, C50E3.5, C50F7.3, C53A5.13, C53C11.4, C55A1.4, C56E6.4, cdap-2, cdh-7, cec-4, cec-7, ceh-75, cest-26, cest-7, cgh-1, chk-2, cho-1, cka-2, clec-124, clec-137, clec-51, coa-7, col-81, coq-3, cox-7C, cpb-2, cyn-1, cyn-3, cyn-8, cyp-14A4, cyp-32B1, cyp-33C5, dac-1, ddr-1, deg-1, dgs-1, dnj-14, dpy-20, drn-1, eef-1B.2, egl-1, egl-20, egl-43, ehn-3, elac-2, eng-1, erp-44.1, ets-9, exl-1, F01D5.10, F01G4.4, F09C8.2, F10D2.8, F15D3.4, F17E9.2, F20H11.4, F22B5.4, F23H11.7, F28H6.6, F32B4.2, F32D8.3, F35C11.4, F36H5.4, F37D6.3, F38A5.2, F40A3.3, F40E3.3, F46F2.1, F47B3.7, F47G4.8, F49F1.3, F52C6.14, F53F1.3, F54E4.3, F55B11.5, F55C7.2, F55D12.2, F55F10.1, F56F11.4, F58A6.9, F59A6.3, F59B2.12, F59B8.1, F59F4.3, fars-3, fbxa-164, fbxa-2, fbxc-20, fhip-1, gar-2, gck-3, glb-29, glr-3, gmap-3, gpd-4, gyg-2, H05L14.2, H10E21.5, haf-6, hch-1, hda-2, her-1, his-15, his-2, his-42, his-5, his-62, his-71, hlh-29, hot-6 (PMID 21253838)
- hsb-1, hsp-1, hsp-60, idhb-1, ins-17, inx-12, itm-2, K01A6.4, K08C9.5, K08D10.10, K09C4.7, K11H12.9, kin-32, kin-33, kin-34, kin-5, lelo-3, let-418, let-70, lgc-38, lhfp-4, lim-7, lin-36, lin-7, lite-1, lron-2, M01A8.1, M79.2, mab-21, math-15, mel-32, mex-3, mfsd-11, mig-13, mls-1, mrpl-21, mrpl-44, msp-32, msrp-3, msrp-7, mtl-2, mtre-1, nab-1, nac-3, ncs-1, ncx-1, neg-1, nep-26, nhr-16, nhr-73, nhr-86, nhr-89, nkcc-1, nlp-52, nola-3, nos-2, nova-1, nssp-34, nssp-39, nstp-5, nxf-1, odr-10, osm-5, osta-2, pars-2, pas-6, pbs-6, pdi-1, phf-15, pitr-3, plx-2, ppfr-2, pqn-10, pqn-41, pqn-52, pqn-78, ptl-1, ptr-14, ptr-21, ptr-25, pyr-1, R05A10.2, R08E5.1, R12E2.6, R160.3, R193.2, R74.7, rad-50, rad-54.L, rol-8, rps-3, sbds-1, scl-14, sec-61.A, sng-1, snr-6, spch-1, spd-3, spe-45, spex-3, srbc-13, srbc-19, srbc-83, srd-34, sre-28, sre-38, srg-16, srh-34, srh-77, sri-42, sri-65, srp-10, srp-9, srt-15, srt-2, srt-6, srt-65, srw-108, srw-7, srx-105, str-114, str-23, str-44, str-52, str-55, str-77, sucg-1, swt-4, T02G6.5, T02H6.3, T05A8.1, T10B5.3, T11F9.14, T13A10.2, T20F5.6, T21G5.1, T26C12.3, T28C6.7, T28F2.1, tba-6, tnsl-1, tos-1, trk-1, ttr-55, twk-35, ubc-21, ubq-1, ugt-25, ugt-33, unc-10 (PMID 21253838)
- unc-11, unc-3, unc-58, viro-2, W01A11.7, W02B12.12, W02D9.8, W04B5.2, W09C3.2, wdr-20, wdr-5.2, xbx-6, Y23B4A.1, Y37H2A.11, Y38C1AA.7, Y38E10A.24, Y39B6A.29, Y40B1B.7, Y41D4B.18, Y43F11A.4, Y43F8B.14, Y43F8C.17, Y44A6D.3, Y46G5A.6, Y48G8AR.2, Y49F6C.8, Y51H7BR.7, Y52E8A.2, Y54E5A.8, Y56A3A.30, Y56A3A.33, Y57G7A.11, Y59H11AM.1, Y60A9.3, Y62H9A.8, Y67D8B.5, Y69A2AR.28, Y71G12B.27, Y71H2AM.20, Y73C8C.4, ZC247.2, ZC262.1, ZC434.3, ZK1240.3, ZK218.1, ZK353.3, ZK637.4, ZK938.1 (PMID 21253838)

Aldicarb results in decreased expression of mRNA:
- abt-4, abu-8, acs-25, adh-1, adt-2, apc-11, aph-1, B0035.13, B0507.5, B0564.9, bath-45, bath-7, bus-19, bus-28, C01B10.3, C05D10.4, C05E11.7, C10E2.5, C10G8.2, C14C6.3, C17C3.2, C18D4.3, C25D7.5, C25E10.12, C32D5.8, C34C6.3, C35C5.9, C49A9.2, C49F8.15, C52E2.3, C52G5.2, ccg-1, cex-1, che-12, clc-7, clec-125, clec-155, clec-227, clec-237, clec-35, clec-55, clec-9, clpr-4, cnp-3, col-102, col-121, col-88, cpn-4, cpna-2, ctg-2, cut-4, cyk-4, daf-19, daf-22, daf-7, ddx-35, del-3, dmd-9, dod-19, dod-23, E02H9.6, efhc-1, EGAP2.1, elo-9, F07A5.4, F07C6.4, F09F7.6, F17A9.5, F20B6.7, F22B7.9, F26H11.4, F28G4.2, F37C12.10, F40A3.1, F41E6.7, F44A2.3, F46F5.5, F47E1.20, F48G7.9, F49B2.3, F49E8.6, F53F1.4, F53H4.2, F54D1.1, F58G11.4, F59D12.3, fbxa-126, fbxb-70, fipr-11, flp-18, frm-3, ftn-1, fubl-4, gar-2, glb-18, gly-11, gst-40, H06H21.8, H20E11.2, H25K10.1, hira-1, hlh-1, hrg-3, hrpu-1, hsd-3, hsp-16.49, ife-5, ifta-2, inpp-1, jph-1, jun-1, K04C2.5, K07E3.4, K08C7.6, K10H10.6, klc-2, lact-3, lec-4, lev-11, lgg-2, lin-18, lmd-3, lpr-4, lpr-5, M02D8.3, M03A8.3, M04F3.4, M60.4, math-35, math-7, mdt-8, mrp-7, mrps-18B, myo-1, nas-30, ncx-10, nhr-127, nhr-219, nhr-252, nhr-37, nhx-2, nlp-80, npp-1, npr-34, nspb-3, oac-17, oac-48, oct-2, oig-2, otpl-5 (PMID 21253838)
- pash-1, pes-7, pie-1, pigu-1, plag-15, pqn-2, pqn-71, pqn-79, pqn-90, R01H2.4, R03C1.1, rab-3, rab-6.2, rcd-1, rsp-8, scl-2, set-18, set-30, slo-2, sma-10, smg-6, sqst-1, sra-14, sra-37, srbc-40, srbc-54, sre-15, srg-50, srh-116, srh-248, srh-69, srlf-32, sru-20, srw-132, srw-58, srw-77, srx-59, srx-90, ssu-2, stam-1, str-41, str-43, str-57, str-81, sup-1, svct-1, svh-1, swsn-4, T01C8.2, T01D3.6, T04A6.2, T10B10.8, T11B7.2, T11G6.2, T20D4.7, T23B3.2, T23F2.3, T23G4.2, T25B2.2, talp-3, tam-1, tcl-2, ttr-6, txdc-12.2, ugt-26, ugt-29, ugt-36, unc-49, vab-19, W03G11.3, W06B4.2, Y102A11A.5, Y18D10A.21, Y18D10A.3, Y38H6C.8, Y39A3CL.4, Y39F10C.1, Y40H4A.2, Y45G12C.4, Y46B2A.3, Y46H3D.8, Y48G8AL.12, Y50D4B.2, Y53H1B.2, Y54F10BM.13, Y55F3BR.6, Y59C2A.3, Y67A10A.2, Y67D2.5, Y67D8C.2, Y73B6A.1, Y73E7A.8, Y7A9C.1, ZC262.2, ZK1010.5, ZK1055.2, ZK1055.6, ZK1225.5, ZK1321.1, ZK154.4, gtnt-54, ZK402.3, ZK643.5, ZK6.6 (PMID 21253838)

Aldicarb results in decreased activity of protein:
- ACHE (PMID 33176172)

Interactions in context:
- ABTS-1 protein affects the susceptibility to Aldicarb (PMID 20423156)
- sodium arsenite promotes the reaction [ABTS-1 protein mutant form results in increased susceptibility to Aldicarb] (PMID 20423156)
- ACY-1 protein affects the susceptibility to Aldicarb (PMID 16049479)
- AEX-3 protein affects the reaction [DGK-1 gene mutant form results in increased susceptibility to Aldicarb] (PMID 16049479)
- AGEF-1 protein affects the susceptibility to Aldicarb (PMID 16049479)
- APL-1 mutant form results in increased susceptibility to Aldicarb (PMID 22363792)
- APM-1 protein affects the reaction [DGK-1 gene mutant form results in increased susceptibility to Aldicarb] (PMID 16049479)
- APS-2 protein affects the susceptibility to Aldicarb (PMID 16049479)
- ARR-1 protein affects the susceptibility to Aldicarb (PMID 16049479)
- ARX-3 protein affects the susceptibility to Aldicarb (PMID 16049479)
- BCC-1 protein affects the reaction [DGK-1 gene mutant form results in increased susceptibility to Aldicarb] (PMID 16049479)
- BPNT-1 protein affects the susceptibility to Aldicarb (PMID 16049479)
- C06A1.3 protein affects the susceptibility to Aldicarb (PMID 16049479)
- C11E4.7 protein affects the susceptibility to Aldicarb (PMID 16049479)
- C24H11.2 protein affects the reaction [DGK-1 gene mutant form results in increased susceptibility to Aldicarb] (PMID 16049479)
- C25A8.5 protein affects the reaction [DGK-1 gene mutant form results in increased susceptibility to Aldicarb] (PMID 16049479)
- C27B7.7 protein affects the susceptibility to Aldicarb (PMID 16049479)
- C34F11.5 protein affects the susceptibility to Aldicarb (PMID 16049479)
- C56G2.15 protein affects the reaction [DGK-1 gene mutant form results in increased susceptibility to Aldicarb] (PMID 16049479)
- C56G2.15 protein affects the susceptibility to Aldicarb (PMID 16049479)
- CAB-1 protein affects the susceptibility to Aldicarb (PMID 16049479)
- CAM-1 protein affects the susceptibility to Aldicarb (PMID 16049479)
- CCB-1 protein affects the reaction [DGK-1 gene mutant form results in increased susceptibility to Aldicarb] (PMID 16049479)
- CHO-1 gene mutant form results in decreased susceptibility to Aldicarb (PMID 17603106)
- CSNK-1 protein affects the reaction [DGK-1 gene mutant form results in increased susceptibility to Aldicarb] (PMID 16049479)
- CSNK-1 protein affects the susceptibility to Aldicarb (PMID 16049479)
- D1081.4 protein affects the reaction [DGK-1 gene mutant form results in increased susceptibility to Aldicarb] (PMID 16049479)
- DAF-15 protein affects the reaction [DGK-1 gene mutant form results in increased susceptibility to Aldicarb] (PMID 16049479)
- DAF-2 protein affects the reaction [arsenite results in decreased susceptibility to Aldicarb] (PMID 30782598)
- DAF-2 protein affects the reaction [WDR-23 protein affects the susceptibility to Aldicarb] (PMID 30782598)
- DAF-42 protein affects the reaction [DGK-1 gene mutant form results in increased susceptibility to Aldicarb] (PMID 16049479)
- DAF-7 protein affects the reaction [DGK-1 gene mutant form results in increased susceptibility to Aldicarb] (PMID 16049479)
- DGK-1 gene mutant form results in increased susceptibility to Aldicarb (PMID 16049479, 17487159)
- DIG-1 protein affects the reaction [DGK-1 gene mutant form results in increased susceptibility to Aldicarb] (PMID 16049479)
- DLC-1 protein affects the reaction [DGK-1 gene mutant form results in increased susceptibility to Aldicarb] (PMID 16049479)
- EAT-5 protein affects the reaction [DGK-1 gene mutant form results in increased susceptibility to Aldicarb] (PMID 16049479)
- EGL-10 protein affects the reaction [DGK-1 gene mutant form results in increased susceptibility to Aldicarb] (PMID 16049479)
- EGL-15 protein affects the reaction [DGK-1 gene mutant form results in increased susceptibility to Aldicarb] (PMID 16049479)
- EGL-21 protein affects the reaction [DGK-1 gene mutant form results in increased susceptibility to Aldicarb] (PMID 16049479)
- EGL-30 protein affects the reaction [DGK-1 gene mutant form results in increased susceptibility to Aldicarb] (PMID 16049479)
- EGL-3 protein affects the reaction [DGK-1 gene mutant form results in increased susceptibility to Aldicarb] (PMID 16049479)
- EGL-8 protein affects the reaction [DGK-1 gene mutant form results in increased susceptibility to Aldicarb] (PMID 16049479)
- EXC-6 protein affects the reaction [DGK-1 gene mutant form results in increased susceptibility to Aldicarb] (PMID 16049479)
- F13A2.4 protein affects the reaction [DGK-1 gene mutant form results in increased susceptibility to Aldicarb] (PMID 16049479)
- F18F11.4 protein affects the reaction [DGK-1 gene mutant form results in increased susceptibility to Aldicarb] (PMID 16049479)
- F23H11.4 protein affects the reaction [DGK-1 gene mutant form results in increased susceptibility to Aldicarb] (PMID 16049479)
- F28C6.8 protein affects the reaction [DGK-1 gene mutant form results in increased susceptibility to Aldicarb] (PMID 16049479)
- FER-1 protein affects the reaction [DGK-1 gene mutant form results in increased susceptibility to Aldicarb] (PMID 16049479)
- FIGO-1 protein affects the reaction [DGK-1 gene mutant form results in increased susceptibility to Aldicarb] (PMID 16049479)
- FLP-1 protein affects the reaction [DGK-1 gene mutant form results in increased susceptibility to Aldicarb] (PMID 16049479)
- FRM-8 protein affects the reaction [DGK-1 gene mutant form results in increased susceptibility to Aldicarb] (PMID 16049479)
- FSN-1 protein affects the reaction [DGK-1 gene mutant form results in increased susceptibility to Aldicarb] (PMID 16049479)
- GAKH-1 protein affects the reaction [DGK-1 gene mutant form results in increased susceptibility to Aldicarb] (PMID 16049479)
- GEI-18 protein affects the reaction [DGK-1 gene mutant form results in increased susceptibility to Aldicarb] (PMID 16049479)
- GSA-1 protein affects the reaction [DGK-1 gene mutant form results in increased susceptibility to Aldicarb] (PMID 16049479)
- GSKL-2 protein affects the reaction [DGK-1 gene mutant form results in increased susceptibility to Aldicarb] (PMID 16049479)
- H08M01.1 protein affects the reaction [DGK-1 gene mutant form results in increased susceptibility to Aldicarb] (PMID 16049479)
- HUM-1 protein affects the reaction [DGK-1 gene mutant form results in increased susceptibility to Aldicarb] (PMID 16049479)
- INS-31 protein affects the reaction [DGK-1 gene mutant form results in increased susceptibility to Aldicarb] (PMID 16049479)
- INX-15 protein affects the reaction [DGK-1 gene mutant form results in increased susceptibility to Aldicarb] (PMID 16049479)
- INX-16 protein affects the reaction [DGK-1 gene mutant form results in increased susceptibility to Aldicarb] (PMID 16049479)
- INX-8 protein affects the reaction [DGK-1 gene mutant form results in increased susceptibility to Aldicarb] (PMID 16049479)
- K06H7.8 protein affects the reaction [DGK-1 gene mutant form results in increased susceptibility to Aldicarb] (PMID 16049479)
- KIN-18 protein affects the reaction [DGK-1 gene mutant form results in increased susceptibility to Aldicarb] (PMID 16049479)
- KMO-1 protein affects the reaction [DGK-1 gene mutant form results in increased susceptibility to Aldicarb] (PMID 16049479)
- LET-60 protein affects the reaction [DGK-1 gene mutant form results in increased susceptibility to Aldicarb] (PMID 16049479)
- LRON-4 protein affects the reaction [DGK-1 gene mutant form results in increased susceptibility to Aldicarb] (PMID 16049479)
- LYPLA2 protein affects the reaction [DGK-1 gene mutant form results in increased susceptibility to Aldicarb] (PMID 16049479)
- MAT-3 protein affects the reaction [DGK-1 gene mutant form results in increased susceptibility to Aldicarb] (PMID 16049479)
- MPK-1 protein affects the reaction [DGK-1 gene mutant form results in increased susceptibility to Aldicarb] (PMID 16049479)
- MTH-2 protein affects the reaction [DGK-1 gene mutant form results in increased susceptibility to Aldicarb] (PMID 16049479)
- MYO-1 protein affects the reaction [DGK-1 gene mutant form results in increased susceptibility to Aldicarb] (PMID 16049479)
- MYO-6 protein affects the reaction [DGK-1 gene mutant form results in increased susceptibility to Aldicarb] (PMID 16049479)
- NASP-1 protein affects the reaction [DGK-1 gene mutant form results in increased susceptibility to Aldicarb] (PMID 16049479)
- NEP-1 protein affects the reaction [DGK-1 gene mutant form results in increased susceptibility to Aldicarb] (PMID 16049479)
- NLP-12 protein affects the reaction [DGK-1 gene mutant form results in increased susceptibility to Aldicarb] (PMID 16049479)
- NRFL-1 protein affects the reaction [DGK-1 gene mutant form results in increased susceptibility to Aldicarb] (PMID 16049479)
- OGDH-1 protein affects the reaction [DGK-1 gene mutant form results in increased susceptibility to Aldicarb] (PMID 16049479)
- OSM-9 protein affects the reaction [DGK-1 gene mutant form results in increased susceptibility to Aldicarb] (PMID 16049479)
- PAR-5 protein affects the reaction [DGK-1 gene mutant form results in increased susceptibility to Aldicarb] (PMID 16049479)
- PAT-6 protein affects the reaction [DGK-1 gene mutant form results in increased susceptibility to Aldicarb] (PMID 16049479)
- PDHK-2 protein affects the reaction [DGK-1 gene mutant form results in increased susceptibility to Aldicarb] (PMID 16049479)
- PEPT-1 protein affects the reaction [DGK-1 gene mutant form results in increased susceptibility to Aldicarb] (PMID 16049479)
- PKC-1 protein affects the reaction [DGK-1 gene mutant form results in increased susceptibility to Aldicarb] (PMID 16049479)
- PPH-6 protein affects the reaction [DGK-1 gene mutant form results in increased susceptibility to Aldicarb] (PMID 16049479)
- PPM-1.H protein affects the reaction [DGK-1 gene mutant form results in increased susceptibility to Aldicarb] (PMID 16049479)
- PPTR-1 protein affects the reaction [DGK-1 gene mutant form results in increased susceptibility to Aldicarb] (PMID 16049479)
- PQN-13 protein affects the reaction [DGK-1 gene mutant form results in increased susceptibility to Aldicarb] (PMID 16049479)
- PRX-2 protein affects the reaction [DGK-1 gene mutant form results in increased susceptibility to Aldicarb] (PMID 16049479)
- PXF-1 protein affects the reaction [DGK-1 gene mutant form results in increased susceptibility to Aldicarb] (PMID 16049479)
- PXN-2 protein affects the reaction [DGK-1 gene mutant form results in increased susceptibility to Aldicarb] (PMID 16049479)
- R02C2.1 protein affects the reaction [DGK-1 gene mutant form results in increased susceptibility to Aldicarb] (PMID 16049479)
- R10H10.4 protein affects the reaction [DGK-1 gene mutant form results in increased susceptibility to Aldicarb] (PMID 16049479)
- R12C12.9 protein affects the reaction [DGK-1 gene mutant form results in increased susceptibility to Aldicarb] (PMID 16049479)
- RAB-3 protein affects the reaction [DGK-1 gene mutant form results in increased susceptibility to Aldicarb] (PMID 16049479)
- RACK-1 protein affects the reaction [DGK-1 gene mutant form results in increased susceptibility to Aldicarb] (PMID 16049479)
- RBF-1 protein affects the reaction [DGK-1 gene mutant form results in increased susceptibility to Aldicarb] (PMID 16049479)
- RIC-4 protein affects the reaction [DGK-1 gene mutant form results in increased susceptibility to Aldicarb] (PMID 16049479)
- RLE-1 protein affects the reaction [DGK-1 gene mutant form results in increased susceptibility to Aldicarb] (PMID 16049479)
- RPT-3 protein affects the reaction [DGK-1 gene mutant form results in increased susceptibility to Aldicarb] (PMID 16049479)
- SAD-1 protein affects the reaction [DGK-1 gene mutant form results in increased susceptibility to Aldicarb] (PMID 16049479)
- SBT-1 protein affects the reaction [DGK-1 gene mutant form results in increased susceptibility to Aldicarb] (PMID 16049479)
- SER-7 protein affects the reaction [DGK-1 gene mutant form results in increased susceptibility to Aldicarb] (PMID 16049479)
- SHC-3 protein affects the reaction [DGK-1 gene mutant form results in increased susceptibility to Aldicarb] (PMID 16049479)
- SKR-3 protein affects the reaction [DGK-1 gene mutant form results in increased susceptibility to Aldicarb] (PMID 16049479)
- SNB-1 protein affects the reaction [DGK-1 gene mutant form results in increased susceptibility to Aldicarb] (PMID 16049479)
- SORF-2 protein affects the reaction [DGK-1 gene mutant form results in increased susceptibility to Aldicarb] (PMID 16049479)
- SOS-1 protein affects the reaction [DGK-1 gene mutant form results in increased susceptibility to Aldicarb] (PMID 16049479)
- SPC-1 protein affects the reaction [DGK-1 gene mutant form results in increased susceptibility to Aldicarb] (PMID 16049479)
- SPHK-1 protein affects the reaction [DGK-1 gene mutant form results in increased susceptibility to Aldicarb] (PMID 16049479)
